Organism: Enterococcus faecalis (strain ATCC 700802 / V583)

Member: D-alanyl carrier protein, gene dltC (EF_2747), UniProt Q830N2
  Location: Cytoplasm
  Function: Carrier protein involved in the D-alanylation of lipoteichoic acid (LTA). The loading of thioester-linked D-alanine onto DltC is catalyzed by D-alanine--D-alanyl carrier protein ligase DltA. The DltC-carried D-alanyl group is further transferred to cell membrane phosphatidylglycerol (PG) by forming an ester bond, probably catalyzed by DltD. D-alanylation of LTA plays an important role in modulating the properties of the cell wall in Gram-positive bacteria, influencing the net charge of the cell wall.
  Evidence for the pathway: by sequence model

Pathway: lipoteichoic acid biosynthesis (cell wall biogenesis) in Enterococcus faecalis (strain ATCC 700802 / V583).
